Organism: Thermotoga sp. RQ2
Source: RegPrecise 3
Regulator type: RNA regulatory element
Size: 2 genes in 1 operons
Method: comparative genomics reconstruction; positions are relative to the first gene's start codon

Regulated operons:
- rplJ-rplL. Element: TCGAAAACTCAATAA... at -136 (score 40.2). Genes: rplJ (TRQ2_0479): LSU ribosomal protein L10p (P0); rplL (TRQ2_0478): LSU ribosomal protein L7/L12 (P1/P2).

Regulon: L10_leader regulon
Biological process: Ribosome biogenesis
Regulator family: RF00557
Regulog: L10_leader - Thermotogales
